# [protein]-L-arginine,2-oxoglutarate:oxygen oxidoreductase (3R-hydroxylating)
KEGG reaction R12645

[Equation]
Protein-L-arginine + 2-Oxoglutarate + Oxygen <=> [Protein]-(3R)-3-hydroxy-L-arginine + Succinate + CO2

[Compounds]
Oxygen (C00007, O2)
CO2 (C00011, CO2)
2-Oxoglutarate (C00026, C5H6O5)
Succinate (C00042, C4H6O4)
Protein-L-arginine (C00613, C7H13N5O2R2)
[Protein]-(3R)-3-hydroxy-L-arginine (C22296)

[Enzymes]
[protein]-arginine 3-hydroxylase (EC 1.14.11.73)
